Relations of Homo sapiens HDAC2 in Comparative Toxicogenomics Database, through Pathway Commons
Gene-to-gene relations here were derived automatically, often by joining two papers through a shared chemical. They need not mean that one gene acts on the other.

HDAC2 controls expression of HNF4A [PMID 34974051]; PECAM1 [PMID 34974051]; TNFSF15 [PMID 34974051].
HDAC2 has its expression controlled by AHR [PMID 34974051]; CAT [PMID 24973648]; SOD2 [PMID 24973648]; TP53 [PMID 23285096, 32905825].
HDAC2 has its state changed by ABCB1 [PMID 15861398, 25124555]; ABCG2 [PMID 19232821, 25124555]; AKR1B1 [PMID 25124555, 37257577]; CYP2C19 [PMID 26481333, 30500380]; CYP3A4 [PMID 26481333, 30500380]; MPO [PMID 26262998, 26481333]; OGA; SETD7 [PMID 25124555]; SLC22A4 [PMID 25124555, 37453608]; SLC22A5 [PMID 25124555, 37453608]; SLC29A4 [PMID 25124555, 37453608]; SLC9A1 [PMID 25124555]; SMOX [PMID 23707493, 26481333].
HDAC2 is affected by (20S)-ginsenoside Rh2 [PMID 26482938]; 15-deoxy-delta(12,14)-prostaglandin J2 [PMID 21957481]; 17beta-estradiol [PMID 22952798]; 2,4-dibromophenyl 2,4,6-tribromophenyl ether [PMID 31675489]; 3,3'-diindolylmethane [PMID 22800507]; 5-aza-2'-deoxycytidine [PMID 17908484]; Arsenic Trioxide [PMID 25574600, 26046465]; Bisphenol B [PMID 34186270]; CGP 52608 [PMID 28238834]; FR900359 [PMID 37730182]; Honokiol; N-benzyloxycarbonyl-L-leucyl-L-leucyl-L-leucinal [PMID 18421014, 24973648]; Nicotine [PMID 24709674, 31846720, 34245815]; Nonylphenol [PMID 34974051]; Resveratrol [PMID 23463510, 23557933]; acetic acid [PMID 35750087]; acrolein; all-trans-retinoic acid [PMID 33167477]; antimycin A [PMID 33512557]; aristolochic acid A [PMID 33212167]; azoxystrobin [PMID 33512557]; benzo[a]pyrene [PMID 22228805, 27901495, 33411230]; berberine [PMID 27311644]; biphenyl-4-amine [PMID 32905825]; bisphenol A [PMID 33670352, 37567409].
HDAC2 is affected by bisphenol F [PMID 34186270]; butanal [PMID 26079696]; butyric acid [PMID 37414240]; coumarin [PMID 35688186]; curcumin [PMID 18421014, 26409325]; dicrotophos [PMID 28302478]; doxorubicin [PMID 25124555, 29803840]; endosulfan [PMID 30090376]; enzyme inhibitor [PMID 23301498]; fenpyroximate [PMID 33512557]; fumaraldehyde [PMID 35750087]; genistein [PMID 29899271]; hydrogen peroxide [PMID 18421014]; hydroquinone [PMID 27220438, 30448557]; hydroxamic acid; hydroxyurea [PMID 17653085]; ivermectin [PMID 32959892]; lead(0) [PMID 28903495]; menadione [PMID 20044591]; methoxyacetic acid [PMID 15103026]; methylarsonous acid [PMID 23891734]; mifepristone [PMID 17584828]; mocetinostat [PMID 26378038]; oxalic acid [PMID 37414240]; perfluorooctanoic acid [PMID 26879310].
HDAC2 is affected by picoxystrobin [PMID 33512557]; rotenone [PMID 29955902, 33512557]; sodium arsenite [PMID 19822182, 22952798]; sulforaphane [PMID 29899271, 30684530]; tamoxifen [PMID 20208560]; tebufenpyrad [PMID 33512557]; theophylline [PMID 15337792]; trichostatin A [PMID 15103026, 18421014, 25699604, 27220438, 34973135]; valproic acid [PMID 15103026, 16294345, 17653085, 24200999]; vorinostat [PMID 18850582, 23891734].
HDAC2 is in a complex with CCNE1; CDC25A; FOXM1; RORA; TP73.